Peptides
Homo sapiens, Comparative Toxicogenomics Database, MeSH D010455

Peptides results in decreased susceptibility to protein:
- IGF2 (PMID 24055520)

Peptides results in decreased activity of protein:
- KCNA3 (PMID 34051231)

Interactions in context:
- Peptides inhibits the reaction [tert-Butylhydroperoxide results in increased expression of BAX protein] (PMID 23994092)
- Peptides inhibits the reaction [tert-Butylhydroperoxide results in decreased expression of BCL2 protein] (PMID 23994092)
- Peptides inhibits the reaction [lipopolysaccharide, Escherichia coli O111 B4 results in increased secretion of CCL5 protein] (PMID 29348435)
- Peptides inhibits the reaction [Nanotubes, Carbon results in increased secretion of CCL5 protein] (PMID 29348435)
- Peptides inhibits the reaction [IGF2 protein results in increased expression of STS mRNA] (PMID 24055520)
- Peptides inhibits the reaction [[Tetradecanoylphorbol Acetate co-treated with Ionomycin] results in increased expression of IL2 protein] (PMID 34051231)
- Peptides inhibits the reaction [Tetradecanoylphorbol Acetate results in increased expression of MMP1 mRNA] (PMID 20004183)
- Peptides inhibits the reaction [Tetradecanoylphorbol Acetate results in increased expression of MMP1 protein] (PMID 20004183)
- Peptides inhibits the reaction [Tetradecanoylphorbol Acetate results in increased expression of MMP13 mRNA] (PMID 20004183)
- Peptides inhibits the reaction [Tetradecanoylphorbol Acetate results in increased expression of MMP13 protein] (PMID 20004183)
- Peptides inhibits the reaction [Tetradecanoylphorbol Acetate results in increased expression of MMP3 mRNA] (PMID 20004183)
- Peptides inhibits the reaction [Tetradecanoylphorbol Acetate results in increased expression of MMP3 protein] (PMID 20004183)
- Peptides inhibits the reaction [[Lipopolysaccharides results in increased expression of NOS2 protein] which results in increased abundance of Nitric Oxide] (PMID 20004183)
- Peptides inhibits the reaction [Tetradecanoylphorbol Acetate results in increased expression of NOS2 mRNA] (PMID 20004183)
- Peptides inhibits the reaction [Tetradecanoylphorbol Acetate results in increased expression of NOS2 protein] (PMID 20004183)
- Peptides inhibits the reaction [Tetradecanoylphorbol Acetate results in increased expression of PTGS2 mRNA] (PMID 20004183)
- Peptides inhibits the reaction [Tetradecanoylphorbol Acetate results in increased expression of PTGS2 protein] (PMID 20004183)
- Peptides inhibits the reaction [lipopolysaccharide, Escherichia coli O111 B4 results in increased phosphorylation of RELA protein] (PMID 29348435)
- Peptides inhibits the reaction [Nanotubes, Carbon results in increased phosphorylation of RELA protein] (PMID 29348435)
- Peptides inhibits the reaction [[Tetradecanoylphorbol Acetate co-treated with Ionomycin] results in increased expression of TNF protein] (PMID 34051231)

Effects on cell and tissue processes:
- Peptides inhibits the reaction [tert-Butylhydroperoxide results in increased apoptotic process], in Liver, Cell Line (PMID 23994092)
- Peptides results in increased negative regulation of apoptotic process, in Leukocytes, Mononuclear (PMID 34051231)
- Peptides results in increased negative regulation of CD4-positive, alpha-beta T cell proliferation, in Leukocytes, Mononuclear (PMID 34051231)
- Peptides results in increased positive regulation of guanylate cyclase activity, in Caco-2 Cells (PMID 29262310)
- Peptides results in increased positive regulation of nitric oxide biosynthetic process, in Caco-2 Cells (PMID 29262310)
- Peptides results in increased removal of superoxide radicals, in Liver, Cell Line (PMID 23994092)
- Peptides inhibits the reaction [tert-Butylhydroperoxide results in increased response to oxidative stress], in Liver, Cell Line (PMID 23994092)
